Selenoprotein Glutathione Peroxidase 4: From Molecular Mechanisms to Novel Therapeutic Opportunities
The Selenoprotein Glutathione Peroxidase 4: From Molecular Mechanisms to Novel Therapeutic Opportunities. Kamari Weaver, et al. Biomedicines. 2022 Apr;10(4):891. PMC9027222, F5

The ferroptotic induced peroxidation of phospholipids is mediated by the cyst(e)ine/GSH/GPX4 regulatory pathway. The system Xc antiporter mediates the exchange of extracellular cystine with intracellular glutamate. When cystine is internalized, it gets reduced to cysteine which is one of the precursors for the biosynthesis of GSH. GPX4 utilizes GSH as a cofactor for the reduction of toxic lipid peroxides into the respective alcohols. Depletion of either GSH or GPX4 will cause an increase in lipid peroxides that will damage the cell membrane, and lead to ferroptotic cell death—a form of cell death implicated in a wide variety of human diseases.
